Reaction: (+)-sesamin:tetrahydrofolate N-methylenetransferase
KEGG reaction R11955

[Equation]
Sesamin + Tetrahydrofolate <=> (+)-Demethylpiperitol + 5,10-Methylenetetrahydrofolate

[Compounds]
Tetrahydrofolate (C00101, C19H23N7O6)
5,10-Methylenetetrahydrofolate (C00143, C20H23N7O6)
Sesamin (C10882, C20H18O6)
(+)-Demethylpiperitol (C21801, C19H18O6)

[Substrate-product pairs]
Tetrahydrofolate / 5,10-Methylenetetrahydrofolate (RC00022)
Sesamin / (+)-Demethylpiperitol (RC03518)

[Enzymes]
sesamin methylene transferase (EC 2.1.5.1)

[Orthologs]
sesamin methylene transferase (sesA, K22578)

[Cross-references]
RHEA: 41014
